Organism: Homo sapiens
Category: Metabolic

## Compounds and other labels in the diagram
	 3,5,7,9,11,13,15-Heptaoxo-hexadecanoyl-[acp]; 7,9,12-Octaketide intermediate 1

Pathway: Glycolysis and Krebs cycle 1590900752 (PW123903)